LYZ: pathway-derived functional interactions
Reactome functional interaction network. Organism: Homo sapiens.

LYZ is acted on by [expression control] CEBPB, ETS1, FOSL1.